MNXR142449: reaction in the MetaNetX namespace

Reaction: NADH (MNXM10) + Divinylprotochlorophyllide (MNXM741308) = NAD(+) (MNXM8) + 13(1)-Oxo-Mg-protoporphyrin IX 13-monomethyl ester (MNXM90592)
Mass and charge balanced.

The same reaction in each source database:
- ModelSEED rxn11942: NAD + 13(1)-Oxo-Mg-protoporphyrin IX 13-monomethyl ester = NADH + H+ + Divinylprotochlorophyllide
